AEP1 (SGD:S000004668)
Organism: Saccharomyces cerevisiae S288C
Type: Gene Ontology causal activity model

Annotated activities:
- AEP1 acts in regulation of translation [PMID 21454598]
- AEP1 has translation regulator activity [PMID 21454598]
Other statements:
- AEP1 (located in mitochondrion) [PMID 14562095]